Data on one enzyme class from the literature (BRENDA)

Yu, H.; Takeuchi, H. Protein O-glucosylation another essential role of glucose in biology (2019), Curr. Opin. Struct. Biol., 56, 64-71 .
Organisms: Homo sapiens
Natural substrates and products: UDP-alpha-D-glucose + [Notch1 protein with EGF-like domain]-L-serine -> UDP + [Notch1 protein with EGF-like domain]-3-O-(beta-D-glucosyl)-L-serine (when glycosylating EGF repeats, the enzyme exhibits significant protein O-xylosyltransferase, preferring EGF repeats with a diserine motif in the consensus O-glucosylation motif (C1-X-S-S-(P/A)-C2))
Function: malfunction (enzyme mutations can cause Dowling-Degos disease); metabolism (the enzyme is necessary for efficient trafficking of endogenous Notch1 from the endoplasmic reticulum to the cell surface in HEK-293T cells)
Localisation: endoplasmic reticulum
Source tissue: HEK-293T cell
Variants: D233E (the mutation causes a class of adult-onset limb-girdle muscular dystrophy with reduced Notch signaling in muscular stem cells, called satellite cells, and hypoglycosylation on alpha-dystroglycan in muscles)

Takeuchi, H.; Haltiwanger, R.S. Enzymatic analysis of the protein O-glycosyltransferase, Rumi, acting toward epidermal growth factor-like (EGF) repeats (2013), Methods Mol. Biol., 1022, 119-128 .
Organisms: Drosophila melanogaster
Natural substrates and products: the enzyme also functions as a protein O-xylosyltransferase; UDP-alpha-D-glucose + [Notch2 protein with EGF-like domain]-L-serine -> UDP + [Notch2 protein with EGF-like domain]-3-O-(beta-D-glucosyl)-L-serine
Purification: Ni-NTA agarose column chromatography

Yu, H.; Takeuchi, H.; Takeuchi, M.; Liu, Q.; Kantharia, J.; Haltiwanger, R.; Li, H. Structural analysis of Notch-regulating Rumi reveals basis for pathogenic mutations (2016), Nat. Chem. Biol., 12, 735-740 .
Organisms: Drosophila melanogaster
Natural substrates and products: UDP-alpha-D-glucose + [factor IX protein with EGF-like domain]-L-serine -> UDP + [factor IX protein with EGF-like domain]-3-O-(beta-D-glucosyl)-L-serine; UDP-alpha-D-glucose + [Notch protein with EGF-like domain]-L-serine -> UDP + [Notch protein with EGF-like domain]-3-O-(beta-D-glucosyl)-L-serine
Function: metabolism (the enzyme is essential for Notch signaling)
Variants: A124F (the mutation reduces the in vitro enzyme activity); A192F (the mutation markedly reduces the in vitro enzyme activity); F122A (the mutant retains only a trace amount of activity compared to the wild type enzyme); G189R (inactive); G199V (the mutant retains only a trace amount of activity compared to the wild type enzyme); P197A (the mutation markedly reduces the in vitro enzyme activity); Q259A (inactive); R245L (the mutation markedly reduces the enzyme activity); R298W (the mutation completely abolishes the enzyme activity in vitro); S231A (the mutation markedly reduces the in vitro enzyme activity); T267I (the mutation markedly reduces the enzyme activity)
Crystal structure: enzyme in binary or ternary complexes with factor IX EGF repeat residues 46-84 and UDP/UDP-alpha-D-glucose, hanging drop vapor diffusion method
Cloning: expressed in HEK-293T cells
Purification: Ni-NTA agarose column chromatography and Superdex 200 gel filtration

Li, Z.; Fischer, M.; Satkunarajah, M.; Zhou, D.; Withers, S.; Rini, J. Structural basis of Notch O-glucosylation and O-xylosylation by mammalian protein-O-glucosyltransferase 1 (POGLUT1) (2017), Nat. Commun., 8, 185 .
Organisms: Homo sapiens
Natural substrates and products: UDP-alpha-D-glucose + [protein with EGF-like domain]-L-serine -> UDP + [protein with EGF-like domain]-3-O-(beta-D-glucosyl)-L-serine (the enzyme can only glycosylate serine residues in the C1XSXPC2 motif)
Substrates and products: UDP-alpha-D-glucose + [factor VII protein with EGF-like domain 1]-L-serine -> UDP + [factor VII protein with EGF-like domain 1]-3-O-(beta-D-glucosyl)-L-serine; UDP-alpha-D-glucose + [Notch1 protein with EGF-like domain 12]-L-serine -> UDP + [Notch1 protein with EGF-like domain 12]-3-O-(beta-D-glucosyl)-L-serine (the enzyme can only glycosylate serine residues in the C1XSXPC2 motif)
Inhibitors (-): UDP-2-deoxy-2-fluoro-glucose
Crystal structure: enzyme in complexes with three different EGF-like domains and either UDP, UDP-2-deoxy-2-fluoro-glucose or UDP-methyl-glucose, hanging drop vapor diffusion method, using 10-20% (w/v) PEG 5000 MME, 50 mM MES pH 6.5, 2-10 mM CaCl2, 0-250 mM NaCl, 5-10% (v/v) glycerol or 2-methyl-2,4-pentanediol
Purification: IgG Sepharose affinity chromatography, HiTrap Sepharose column chromatography, and Superdex 200 gel filtration

Takeuchi, H.; Fernandez-Valdivia, R.; Caswell, D.; Nita-Lazar, A.; Rana, N.; Garner, T.; Weldeghiorghis, T.; Macnaughtan, M.; Jafar-Nejad, H.; Haltiwanger, R. Rumi functions as both a protein O-glucosyltransferase and a protein O-xylosyltransferase (2011), Proc. Natl. Acad. Sci. USA, 108, 16600-16605 .
Organisms: Homo sapiens, Mus musculus
Natural substrates and products: the enzyme functions as both a protein O-glucosyltransferase and a protein O-xylosyltransferase [Mus musculus, Homo sapiens]; UDP-alpha-D-glucose + [factor VII protein with EGF-like domain]-L-serine -> UDP + [factor VII protein with EGF-like domain]-3-O-(beta-D-glucosyl)-L-serine (highest activity) [Mus musculus, Homo sapiens]
Metals and ions: Mn2+ (10 mM used in assay conditions) [Mus musculus]
Variants: G169E (inactive) [Mus musculus]
Cloning: expressed in Drosophila melanogaster mutant clones [Mus musculus, Homo sapiens]

Takeuchi, H.; Schneider, M.; Williamson, D.; Ito, A.; Takeuchi, M.; Handford, P.; Haltiwanger, R. Two novel protein O-glucosyltransferases that modify sites distinct from POGLUT1 and affect Notch trafficking and signaling (2018), Proc. Natl. Acad. Sci. USA, 115, E8395-E8402 .
Organisms: Homo sapiens
Natural substrates and products: UDP-alpha-D-glucose + [Notch1 protein with EGF-like domain 11]-L-serine435 -> UDP + [Notch1 protein with EGF-like domain 11]-3-O-(beta-D-glucosyl)-L-serine435; UDP-alpha-D-glucose + [Notch3 protein with EGF-like domain 10]-L-serine435 -> UDP + [Notch3 protein with EGF-like domain 10]-3-O-(beta-D-glucosyl)-L-serine435
Cloning: expressed in HEK-293T cell
Purification: Ni-NTA column chromatography

Takeuchi, H.; Haltiwanger, R. The role of O-glucosylation in Notch signaling (2008), Trends Glycosci. Glycotechnol., 20, 159-170 .
Organisms: Drosophila melanogaster
Natural substrates and products: UDP-alpha-D-glucose + [Notch protein with EGF-like domain]-L-serine -> UDP + [Notch protein with EGF-like domain]-3-O-(beta-D-glucosyl)-L-serine
Function: malfunction (enzyme mutations cause a temperature-dependent loss of Notch signalling); metabolism (the enzyme regulates Notch protein folding and/or trafficking and allows signalling at the cell membrane by O-glycosylation of Notch in the endoplasmic reticulum)
Localisation: endoplasmic reticulum
Variants: G189E (inactive)

Enzyme: EC 2.4.1.376: EGF-domain serine glucosyltransferase.
Synonyms: Poglut, POGLUT1, POGLUT2, POGLUT3, protein O-glucosyltransferase, protein O-glucosyltransferase 1, protein O-glycosyltransferase, protein-O-glucosyltransferase 1, Rumi
KEGG pathways: Other types of O-glycan biosynthesis
Yu 2019, Names used: POGLUT1; protein O-glucosyltransferase 1; Rumi
Takeuchi 2013, Names used: POGLUT1; Rumi
Yu 2016, Names used: Rumi
Li 2017, Protein: POGLUT1 (Q8NBL1)
Li 2017, Names used: POGLUT1; protein-O-glucosyltransferase 1; Rumi
Takeuchi 2011, Names used: Poglut [Mus musculus, Homo sapiens]; Rumi [Mus musculus, Homo sapiens]
Takeuchi 2018, Names used: POGLUT2 (formerly named KDELC1); POGLUT3 (formerly named KDELC2); protein O-glucosyltransferase
Takeuchi 2008, Names used: Poglut; protein O-glycosyltransferase; Rumi